# Ubiquinone biosynthesis, eukaryotes, 4-hydroxybenzoate + polyprenyl-PP => ubiquinone
KEGG module M00128
Class: Pathway modules > Metabolism of cofactors and vitamins > Cofactor and vitamin metabolism

Reaction steps
Step 1: 4-Hydroxybenzoate + all-trans-Polyprenyl diphosphate => 4-Hydroxy-3-polyprenylbenzoate. all-trans-Polyprenyl diphosphate + 4-Hydroxybenzoate <=> 4-Hydroxy-3-polyprenylbenzoate + Diphosphate (R05000, EC 2.5.1.39); catalysed by 4-hydroxybenzoate polyprenyltransferase (COQ2, K06125). Genes: human COQ2; budding yeast COQ2; Arabidopsis PPT1.
Step 2: 4-Hydroxy-3-polyprenylbenzoate => 3,4-Dihydroxy-5-polyprenylbenzoate. 4-Hydroxy-3-polyprenylbenzoate + 2 Reduced [2Fe-2S] ferredoxin + Oxygen + 2 H+ <=> 3,4-Dihydroxy-5-polyprenylbenzoate + 2 Oxidized [2Fe-2S] ferredoxin + H2O (R08770, EC 1.14.15.45, 1.14.13.-); catalysed by 4-hydroxy-3-polyprenylbenzoate 5-hydroxylase / 2-methoxy-6-polyprenylphenol 4-hydroxylase (COQ6, K06126). Genes: human COQ6; budding yeast COQ6; Arabidopsis AT3G24200.
Step 3: 3,4-Dihydroxy-5-polyprenylbenzoate => 3-Methoxy-4-hydroxy-5-polyprenylbenzoate. 3,4-Dihydroxy-5-polyprenylbenzoate + S-Adenosyl-L-methionine <=> 3-Methoxy-4-hydroxy-5-polyprenylbenzoate + S-Adenosyl-L-homocysteine (R08771, EC 2.1.1.114); catalysed by polyprenyldihydroxybenzoate methyltransferase / 3-demethylubiquinol 3-O-methyltransferase (COQ3, K00591). Genes: human COQ3; budding yeast COQ3; Arabidopsis COQ3.
Step 4: 3-Methoxy-4-hydroxy-5-polyprenylbenzoate => 2-Polyprenyl-6-methoxyphenol. 3-Methoxy-4-hydroxy-5-polyprenylbenzoate <=> 2-Polyprenyl-6-methoxyphenol + CO2 (R08772, EC 4.1.1.130, 4.1.1.-); catalysed by 4-hydroxy-3-methoxy-5-polyprenylbenzoate decarboxylase (COQ4, K18586). Genes: human COQ4; budding yeast COQ4; Arabidopsis AT2G03690.
Step 5: 2-Polyprenyl-6-methoxyphenol => 2-Methoxy-6-all-trans-polyprenyl-1,4-benzoquinol. 2-Polyprenyl-6-methoxyphenol + 2 Reduced [2Fe-2S] ferredoxin + Oxygen + 2 H+ <=> 2-Methoxy-6-all-trans-polyprenyl-1,4-benzoquinol + 2 Oxidized [2Fe-2S] ferredoxin + H2O (R13426, EC 1.14.15.46); catalysed by 4-hydroxy-3-polyprenylbenzoate 5-hydroxylase / 2-methoxy-6-polyprenylphenol 4-hydroxylase (COQ6, K06126). Genes: human COQ6; budding yeast COQ6; Arabidopsis AT3G24200.
Step 6: 2-Methoxy-6-all-trans-polyprenyl-1,4-benzoquinol => 5-Methoxy-2-methyl-3-(all-trans-polyprenyl)benzene-1,4-diol. S-Adenosyl-L-methionine + 2-Methoxy-6-all-trans-polyprenyl-1,4-benzoquinol <=> S-Adenosyl-L-homocysteine + 5-Methoxy-2-methyl-3-(all-trans-polyprenyl)benzene-1,4-diol (R09737, EC 2.1.1.201); catalysed by 2-methoxy-6-polyprenyl-1,4-benzoquinol methylase (COQ5, K06127). Genes: human COQ5; budding yeast COQ5; Arabidopsis AT5G57300.
Step 7: 5-Methoxy-2-methyl-3-(all-trans-polyprenyl)benzene-1,4-diol => 2-Polyprenyl-3-methyl-6-methoxy-1,4-benzoquinone. 5-Methoxy-2-methyl-3-(all-trans-polyprenyl)benzene-1,4-diol <=> 2-Polyprenyl-3-methyl-6-methoxy-1,4-benzoquinone + 2 H+ + 2 e- (R13456).
Step 8: 2-Polyprenyl-3-methyl-6-methoxy-1,4-benzoquinone => 2-Polyprenyl-3-methyl-5-hydroxy-6-methoxy-1,4-benzoquinone. 2-Polyprenyl-3-methyl-6-methoxy-1,4-benzoquinone + NADH + Oxygen <=> 2-Polyprenyl-3-methyl-5-hydroxy-6-methoxy-1,4-benzoquinone + NAD+ + H2O (R13408, EC 1.14.13.253); catalysed by 3-demethoxyubiquinone 3-hydroxylase (NADH) (COQ7, K28034). Genes: human COQ7; budding yeast CAT5.
Step 9: 2-Polyprenyl-3-methyl-5-hydroxy-6-methoxy-1,4-benzoquinone => Ubiquinone. 2-Polyprenyl-3-methyl-5-hydroxy-6-methoxy-1,4-benzoquinone + S-Adenosyl-L-methionine <=> Ubiquinone + S-Adenosyl-L-homocysteine (R08781, EC 2.1.1.64); catalysed by polyprenyldihydroxybenzoate methyltransferase / 3-demethylubiquinol 3-O-methyltransferase (COQ3, K00591). Genes: human COQ3; budding yeast COQ3; Arabidopsis COQ3.

Required orthologs, block by block
Step 1: 4-hydroxybenzoate polyprenyltransferase (COQ2, K06125)
Step 2: 4-hydroxy-3-polyprenylbenzoate 5-hydroxylase / 2-methoxy-6-polyprenylphenol 4-hydroxylase (COQ6, K06126)
Step 3: polyprenyldihydroxybenzoate methyltransferase / 3-demethylubiquinol 3-O-methyltransferase (COQ3, K00591)
Step 4: 4-hydroxy-3-methoxy-5-polyprenylbenzoate decarboxylase (COQ4, K18586)
Step 5: 4-hydroxy-3-polyprenylbenzoate 5-hydroxylase / 2-methoxy-6-polyprenylphenol 4-hydroxylase (COQ6, K06126)
Step 6: 2-methoxy-6-polyprenyl-1,4-benzoquinol methylase (COQ5, K06127)
Step 7: 3-demethoxyubiquinone 3-hydroxylase (NADH) (COQ7, K28034)
Step 8: polyprenyldihydroxybenzoate methyltransferase / 3-demethylubiquinol 3-O-methyltransferase (COQ3, K00591)

Logical definition
K06125 K06126 K00591 K18586 K06126 K06127 K28034 K00591

Organisms with the complete set
  879 genomes: Animals 697, Fungi 167, Other 13, Protists 2
  Including Homo sapiens (human), Mus musculus (house mouse), Drosophila melanogaster (fruit fly), Caenorhabditis elegans (nematode), Saccharomyces cerevisiae (budding yeast)

Pathways
  Ubiquinone and other terpenoid-quinone biosynthesis (map00130)
  Metabolic pathways (map01100)
  Biosynthesis of cofactors (map01240)

References
  Kawamukai M. Biosynthesis of coenzyme Q in eukaryotes. Biosci Biotechnol Biochem 80:23-33 (2016) doi:10.1080/09168451.2015.1065172
